blood-group-substance endo-1,4-beta-galactosidase
KEGG ortholog K28928
Symbol: eabC
EC: 3.2.1.102
